Spatial and functional architecture of the mammalian brain stem respiratory network: a hierarchy of three oscillatory mechanisms (CellML model, repository biosimulations/biosimulations-physiome)

Publication: PMID 17913982

This CellML model represents the synaptic coupling between the four different neuronal populations which make up the brain stem respiratory network computational model described by Smith et al. 2007, and modified by Dr Carlo Laing.
This is a CellML1.1 model, the units have been checked and they are consistent. In order to fully reproduce the results of the original published model we need to duplicate each neuron 50 times to represent a population of cells. We also need to introduce heterogeneity between cells to make the model physiologically realistic. This heterogeneity can be introduced by randomly sampling certain parameter values from a population. In addition, initial conditions for each variable should be randomly chosen from a uniform distribution. Finally, the published model descibes three oscillatory mechanisms; namely the three-phase, two-phase, and one-phase rhythms. The CellML model described here represents the two-phase rhythm. Equations for gsynE and gsynI will have to be adjusted to produce the one-, and three-phase rhythms.
Abstract: Mammalian central pattern generators (CPGs) producing rhythmic movements exhibit extremely robust and flexible behavior. Network architectures that enable these features are not well understood. Here we studied organization of the brain stem respiratory CPG. By sequential rostral to caudal transections through the pontine-medullary respiratory network within an in situ perfused rat brain stem-spinal cord preparation, we showed that network dynamics reorganized and new rhythmogenic mechanisms emerged. The normal three-phase respiratory rhythm transformed to a two-phase and then to a one-phase rhythm as the network was reduced. Expression of the three-phase rhythm required the presence of the pons, generation of the two-phase rhythm depended on the integrity of Botzinger and pre-Botzinger complexes and interactions between them, and the one-phase rhythm was generated within the pre-Botzinger complex. Transformation from the three-phase to a two-phase pattern also occurred in intact preparations when chloride-mediated synaptic inhibition was reduced. In contrast to the three-phase and two-phase rhythms, the one-phase rhythm was abolished by blockade of persistent sodium current (I(NaP)). A model of the respiratory network was developed to reproduce and explain these observations. The model incorporated interacting populations of respiratory neurons within spatially organized brain stem compartments. Our simulations reproduced the respiratory patterns recorded from intact and sequentially reduced preparations. Our results suggest that the three-phase and two-phase rhythms involve inhibitory network interactions, whereas the one-phase rhythm depends on I(NaP). We conclude that the respiratory network has rhythmogenic capabilities at multiple levels of network organization, allowing expression of motor patterns specific for various physiological and pathophysiological respiratory behaviors.
The original paper reference is cited below:
Spatial and functional architecture of the mammalian brain stem respiratory network: a hierarchy of three oscillatory mechanisms, Smith JC, Abdala AP, Koizumi H, Rybak IA, Paton JF, 2007, Journal of Neurophysiology, 98, 3370-3387. PubMed ID: 17913982.

Component S1
  S1 = sum(1, 50, s_e^k)
Component S2
  S2 = 1 / 3 * sum(1, 50, s_i^k)
Component S3
  S3 = 1 / 3 * sum(1, 50, s_i^k)
Component S4
  S4 = 1 / 3 * sum(1, 50, s_i^k)
Component model_parameters
  values: k = 1